Causal activity model. Organism: Danio rerio.

1. activity of rab35b [mutant phenotype: PMID 31432619]
   is causally upstream of or within cilium assembly [mutant phenotype: PMID 31432619]

2. activity of rab35b [mutant phenotype: PMID 31432619]
   is causally upstream of or within determination of left/right symmetry [mutant phenotype: PMID 31432619]

Gene products: rab35b

Model: ZDB-PUB-190822-7 rab35b